Organism: Staphylococcus saprophyticus subsp. saprophyticus ATCC 15305
Source: RegPrecise 3
Regulator type: RNA regulatory element
Size: 1 genes in 1 operons
Method: comparative genomics reconstruction; positions are relative to the first gene's start codon

Regulated operons:
- alaS. Element: TTCACATAAAGATGA... at -313 (score 72.2). Genes: alaS (SSP1143): Alanyl-tRNA synthetase (EC 6.1.1.7).

Regulon: T-box(Ala) regulon
Biological process: Amino acid metabolism
Effector: Ala-tRNA
Regulator family: RF00230
Regulog: T-box(Ala) - Staphylococcaceae
